# hsa-miR-181a-2-3p

Organism: Homo sapiens
Source: miRTarBase
Content: experimentally tested microRNA to target interactions; genes are those of the organism named

Repressed targets with strong evidence (2):
- MYLK (myosin light chain kinase): Luciferase reporter assay, Western blotting, qRT-PCR, Immunoprecipitaion (IP), Immunohistochemistry (IHC), in vitro cullelar assays (site TTTAAAATTACTTCAGTGCA); PMID 34733825
- ZHX2 (zinc fingers and homeoboxes 2): Luciferase reporter assay; PMID 31880394

Weak evidence from CLASH, PMID 23622248 (1):
- ARID1A (AT-rich interaction domain 1A)

Weak evidence from HITS-CLIP, PMID 19536157 (14):
LAIR1, EPRS1, ZNF490, MAPK14, ZNF419, MTHFD1L, TEAD1, CHST4, PNMA8B, PGK1, CYP1B1, MSX2, DYNLL2, KRTAP21-2

Weak evidence from HITS-CLIP, PMID 23313552 (3):
TK1 WNK1 DNAJC3

Weak evidence from HITS-CLIP, PMID 23706177 (5):
MUC20, PRRG4, TIMM10B, XIAP, ZNF852

Weak evidence from HITS-CLIP, PMID 23824327 (12):
- ARFIP2 (ARF interacting protein 2)
- ATP1A3 (ATPase Na+/K+ transporting subunit alpha 3)
- GJD3 (gap junction protein delta 3)
- GRAMD1B (GRAM domain containing 1B)
- GUF1 (GTP binding elongation factor GUF1)
- IL17REL (interleukin 17 receptor E like)
- NOS1AP (nitric oxide synthase 1 adaptor protein)
- REPS1 (RALBP1 associated Eps domain containing 1)
- SMCR8 (SMCR8-C9orf72 complex subunit)
- TNFRSF13B (TNF receptor superfamily member 13B)
- TRAFD1 (TRAF-type zinc finger domain containing 1)
- ZNF275 (zinc finger protein 275)

Weak evidence from HITS-CLIP, PMID 27418678 (2):
BASP1, ATXN2

Weak evidence from PAR-CLIP, PMID 20371350 (9):
THYN1, RABGEF1, PPP3CB, MIER3, MYO1C, SURF6, DMRT2, FADS6, KLHL15

Weak evidence from PAR-CLIP, PMID 21572407 (2):
- ARPP19 (cAMP regulated phosphoprotein 19)
- SMU1 (SMU1 DNA replication regulator and spliceosomal factor)

Weak evidence from PAR-CLIP, PMID 22012620 (12):
COG5 NOX5 ANKRD50 TBL1XR1 TXLNG ABCG2 ZNF138 TRPC5 MTPAP WT1 MRTFB SEC61A2

Weak evidence from PAR-CLIP, PMID 22100165 (1):
- CDKL2 (cyclin dependent kinase like 2)

Weak evidence from PAR-CLIP, PMID 23446348 (2):
TCF23, YOD1

Weak evidence from PAR-CLIP, PMID 23592263 (8):
ARL5C, CAMK4, KLHDC3, RPRD2, TAOK1, UBN2, VPS4A, ZFAND2B

Weak evidence from PAR-CLIP, PMID 26701625 (4):
RSBN1L REPIN1 ZC3H7B SLC7A5

Weak evidence from PAR-CLIP, PMID 27292025 (6):
- FAM27E2 (family with sequence similarity 27 member E2)
- GTPBP3 (GTP binding protein 3, mitochondrial)
- NSG2 (neuronal vesicle trafficking associated 2)
- OCIAD2 (OCIA domain containing 2)
- PSD (pleckstrin and Sec7 domain containing)
- SUFU (SUFU negative regulator of hedgehog signaling)
